cnot1 (ZFIN:ZDB-GENE-040915-1)
GO-CAM causal activity model. Organism: Danio rerio.

Annotated activities:
- cnot1 acts causally upstream of or within developmental growth [mutant phenotype: PMID 25533962]